Type: protein
Organism: Homo sapiens

Curated causal relations that act on it:
1. MAPK1 (Mitogen-activated protein kinase 1) down-regulates the activity of [this protein] by phosphorylation at Ser394 (RSKSSPTsPTSCTPP).
  Evidence (PMID 27107697; Homo sapiens): ERK2 phosphorylates [this protein] at Ser394 located in the linker region implicated in its autoinhibition.

Regulated entity: RASGRP2
Identifier: Q7LDG7
Protein name: RAS guanyl-releasing protein 2